OTX1 (orthodenticle homeobox 1)
Signalling relations curated in SPIKE. Organism: Homo sapiens.

Upstream: SIX1 activates (+) OTX1 by transcription regulation [Ozaki 2004, PMID 14695375]
Interacts with: RBPMS (IP) [PMID 16189514, 16713569]; KRTAP4-12 (IP) [PMID 16189514, 16713569]; CHIC2 (IP) [PMID 16189514]; MDFI (IP) [PMID 16189514, 16713569]